MNXR190064: R503-RXN.c

Reaction: DKH = 3D-3,5/4-trihydroxycyclohexane-1,2-dione + H2O
Not balanced or not checked.
Compounds:
- DKH (MNXM1102166; seedM:cpd04242)
- 3D-3,5/4-trihydroxycyclohexane-1,2-dione (MNXM1371002; chebi:28446), C6H8O5, charge 0, SMILES O=C1C[C@@H](O)[C@H](O)[C@@H](O)C1=O
- H2O (WATER; mnx:WATER), H2O, charge 0, SMILES [H]O[H]
EC numbers: 3.7.1.-

The same reaction in each source database:
- ModelSEED rxn03931 (R503-RXN.c; D-2,3-Diketo 4-deoxy-epi-inositol dehydratase): H2O + DKDI = H+ + DKH
